AA-induced vasorelaxation and relationship to aldehyde metabolism
Acetaldehyde Induces an Endothelium-Dependent Relaxation of Superior Mesenteric Artery: Potential Role in Postprandial Hyperemia. Lexiao Jin, et al. Front Physiol. 2019;10:1315. PMC6817488, F5

Mechanisms of AA-induced vasorelaxation and relationship to aldehyde metabolism. (A) Cartoon showing mechanisms by which AA induces relaxation in SMA pre-contracted with phenylephrine (PE), thromboxane A2 analog (U46,619), and high potassium solution (High K+). AA stimulates a sensitive endothelial cell-dependent pathway that leads to eNOS activation, NO formation, and GC dependence triggering VSMC hyperpolarization and relaxation (Pathway is designated “1”). Several steps were confirmed by antagonizing endothelium (impaired by air perfusion), NOS (L-NAME), and GC (ODQ). A less sensitive, yet equally efficacious, pathway of relaxation included a voltage-insensitive mechanism that similarly reversed U46,619- and High K+-induced contraction implicating closure of VSMC Ca2+ channels (Pathway “2”). (B) Cartoon highlighting the metabolic pathways of ethanol, AA, and acetate. Ethanol is oxidized to AA by alcohol dehydrogenases (ADH) and/or catalase activity. AA is oxidized to acetate by aldehyde dehydrogenases (ALDH/ALDH2) or reduced back to EtOH by aldose reductase (AR). Acetate may be converted to acetyl coenzyme A (CoA).

Possible Homo sapiens genes, matched automatically to the figure's text: GC, AR, ALDH2
